# CCR7 (C-C motif chemokine receptor 7)

Organism: Homo sapiens
Source: PhosphoSitePlus regulatory sites

Modified sites with a known effect (6):
- Y155 phosphorylation: LCISIDRyVAIVQAV | domain 7tm_1 | function: molecular association, regulation | process: cell motility, induced; signaling pathway regulation | protein binding: SHP-2 (induced); RAC1 (induced); VAV1 (induced) | note: T cell migration toward CCL21; phosphorylation induces interaction with VAV1, further enhancing Rac1 recruitment  and regulating CCR7 signaling complex | PMID 26789922; 31644919
- T372 phosphorylation: SMSVEAEtTTTFSP_ | function: phosphorylation | note: ERK1/2 phosphorylation | PMID 15054093
- T373 phosphorylation: MSVEAETtTTFSP__ | function: phosphorylation | note: ERK1/2 phosphorylation | PMID 15054093
- T374 phosphorylation: SVEAETTtTFSP___ | function: phosphorylation | note: ERK1/2 phosphorylation | PMID 15054093
- T375 phosphorylation: VEAETTTtFSP____ | function: phosphorylation | note: ERK1/2 phosphorylation | PMID 15054093
- S377 phosphorylation: AETTTTFsP______ | function: phosphorylation | note: ERK1/2 phosphorylation | PMID 15054093

Protein type: GPCR, family 1; Membrane protein, integral; Membrane protein, multi-pass; Motility/polarity/chemotaxis; Receptor, GPCR
UniProt: P32248
